MNXR174044: deacetyl-[citrate-(pro-3S)-lyase] acetyltransferase

Reaction: S-acetyl-4'-phosphopantetheine + DEACETYL-CITRATE-LYASE = (R)-4'-phosphopantetheine + CITRATE-LYASE
Not balanced or not checked.
EC numbers: 2.3.1.49 (deacetyl-[citrate-(pro-3S)-lyase] S-acetyltransferase)

The same reaction in each source database:
- ModelSEED rxn17476 (deacetyl-[citrate-(pro-3S)-lyase] acetyltransferase; 2.3.1.49-RXN.c; S-acetyl phosphopantetheine:deacetyl citrate lyase S-acetyltransferase; S-acetylphosphopantetheine:deacetyl-[citrate-oxaloacetate-lyase((pro-3S)-CH2COO-->acetate)] S-acetyltransferase; deacetyl-[citrate-(pro-3S)-lyase] S-acetyltransferase): S-Acetylphosphopantetheine + DEACETYL-CITRATE-LYASE = Phosphopantetheine + CITRATE-LYASE
